Reaction: hexanoate + NADPH = NADP(+) + (3Z)-hexenal + H2O
Not balanced or not checked.
Compounds:
- hexanoate (MNXM1653; chebi:17120), C6H11O2, charge -1, SMILES CCCCCC(=O)[O-]
- NADPH (MNXM738702; chebi:57783), C21H26N7O17P3, charge -4, SMILES NC(=O)C1=CN([C@@H]2O[C@H](COP(=O)([O-])OP(=O)([O-])OC[C@H]3O[C@@H](N4C=NC5=C4N=CN=C5N)[C@H](OP(=O)([O-])[O-])[C@@H]3O)[C@@H](O)[C@H]2O)C=CC1
- NADP(+) (MNXM5; chebi:58349), C21H25N7O17P3, charge -3, SMILES NC(=O)C1=CC=C[N+]([C@@H]2O[C@H](COP(=O)([O-])OP(=O)([O-])OC[C@H]3O[C@@H](N4C=NC5=C4N=CN=C5N)[C@H](OP(=O)([O-])[O-])[C@@H]3O)[C@@H](O)[C@H]2O)=C1
- (3Z)-hexenal (MNXM734892; chebi:23292), C6H10O, charge 0, SMILES CC/C=C\CC=O
- H2O (WATER; mnx:WATER), H2O, charge 0, SMILES [H]O[H]

The same reaction in each source database:
- ModelSEED: H2O + NADP + 3-Hexenal = NADPH + Hexanoate

Names: aldehyde dehydrogenase [NAD(P)+]; ALDEHYDE-DEHYDROGENASE-NADORNOP+-RXN.c.metaexp.CIS-3-HEXENAL_HEXANOATE_NADP_NADPH; ALDH; aldehyde:NAD(P)+ oxidoreductase; aldehyde dehydrogenase [NAD(P)(+)]
EC numbers: 1.2.1.5 (aldehyde dehydrogenase [NAD(P)(+)])
Source identifiers: ModelSEED rxn36396
MetaNetX MNXR181713
